Modeling of DNA Damage Repair and Cell Response in Relation to p53 System Exposed to Ionizing Radiation
Modeling of DNA Damage Repair and Cell Response in Relation to p53 System Exposed to Ionizing Radiation. Ankang Hu, et al. Int J Mol Sci. 2022 Oct;23(19):11323. PMC9569799, F1

Scheme of the NHEJ repair pathway, including the resection-dependent compartment and the resection-independent compartment. # refers to the percentage of the resection-dependent compartment. Red and blue arrows respectively refer to the steps of the fast and slow processes, and the gray ones have shared steps.
